Organism: Homo sapiens
Source: miRTarBase
Content: experimentally tested microRNA to target interactions; genes are those of the organism named

Weak evidence from HITS-CLIP, PMID 19536157 (5):
- DFFB (DNA fragmentation factor subunit beta)
- EFHB (EF-hand domain family member B)
- GATAD2B (GATA zinc finger domain containing 2B)
- RAB31 (RAB31, member RAS oncogene family)
- ZNF264 (zinc finger protein 264)

Weak evidence from HITS-CLIP, PMID 23313552 (5):
- KLHL15 (kelch like family member 15)
- ACACA (acetyl-CoA carboxylase alpha)
- NDUFS5 (NADH:ubiquinone oxidoreductase subunit S5)
- CLN8 (CLN8 transmembrane ER and ERGIC protein)
- WNT3 (Wnt family member 3)

Weak evidence from HITS-CLIP, PMID 23824327 (12):
- ADAMTS4 (ADAM metallopeptidase with thrombospondin type 1 motif 4)
- C14orf180 (chromosome 14 open reading frame 180)
- CLEC17A (C-type lectin domain containing 17A)
- DSE (dermatan sulfate epimerase)
- GNL1 (G protein nucleolar 1)
- GRIK3 (glutamate ionotropic receptor kainate type subunit 3)
- PI4K2B (phosphatidylinositol 4-kinase type 2 beta)
- TCF24 (transcription factor 24)
- TMEM163 (transmembrane protein 163)
- TPD52L3 (TPD52 like 3)
- ZMIZ2 (zinc finger MIZ-type containing 2)
- ZNF324B (zinc finger protein 324B)

Weak evidence from PAR-CLIP, PMID 20371350 (2):
ZNF689 RRAS2

Weak evidence from PAR-CLIP, PMID 21572407 (1):
- PMAIP1 (phorbol-12-myristate-13-acetate-induced protein 1)

Weak evidence from PAR-CLIP, PMID 22012620 (5):
- CCDC47 (coiled-coil domain containing 47)
- ELK4 (ETS transcription factor ELK4)
- PLEKHG5 (pleckstrin homology and RhoGEF domain containing G5)
- TBC1D22B (TBC1 domain family member 22B)
- ZNF75D (zinc finger protein 75D)

Weak evidence from PAR-CLIP, PMID 22100165 (5):
CISD2 RMP64 OTUD7A MTIF2 LEPROTL1

Weak evidence from PAR-CLIP, PMID 23446348 (6):
- LONRF2 (LON peptidase N-terminal domain and ring finger 2)
- DCC (DCC netrin 1 receptor)
- TRIM66 (tripartite motif containing 66)
- SRSF1 (serine and arginine rich splicing factor 1)
- MAML3 (mastermind like transcriptional coactivator 3)
- YOD1 (YOD1 deubiquitinase)

Weak evidence from PAR-CLIP, PMID 23592263 (5):
- ARL5C (ARF like GTPase 5C)
- ALDH9A1 (aldehyde dehydrogenase 9 family member A1)
- ARAP2 (ArfGAP with RhoGAP domain, ankyrin repeat and PH domain 2)
- BUB3 (BUB3 mitotic checkpoint protein)
- VAMP1 (vesicle associated membrane protein 1)

Weak evidence from PAR-CLIP, PMID 23708386 (2):
- TAB3 (TGF-beta activated kinase 1 (MAP3K7) binding protein 3)
- MYOZ3 (myozenin 3)

Weak evidence from PAR-CLIP, PMID 26701625 (5):
- EVI5 (ecotropic viral integration site 5)
- PHF7 (PHD finger protein 7)
- POM121C (POM121 transmembrane nucleoporin C)
- RAD51L3-RFFL (RAD51L3-RFFL readthrough)
- RFFL (ring finger and FYVE like domain containing E3 ubiquitin protein ligase)

Weak evidence from PAR-CLIP, PMID 27292025 (4):
RTCA, FUS, IFNLR1, RHNO1

microRNA: hsa-miR-1255b-2-3p
